Reaction catalysed:
- L-histidyl-[ankyrin-repeat domain protein] + 2-oxoglutarate + O2 = (3S)-3-hydroxy-L-histidyl-[ankyrin-repeat domain protein] + succinate + CO2
- L-asparaginyl-[ankyrin-repeat domain protein] + 2-oxoglutarate + O2 = (3S)-3-hydroxy-L-asparaginyl-[ankyrin-repeat domain protein] + succinate + CO2
- L-aspartyl-[ankyrin-repeat domain protein] + 2-oxoglutarate + O2 = (3S)-3-hydroxy-L-aspartyl-[ankyrin-repeat domain protein] + succinate + CO2
Rhea reactions: L-histidyl-[ankyrin-repeat domain protein] + 2-oxoglutarate + O2 = (3S)-3-hydroxy-L-histidyl-[ankyrin-repeat domain protein] + succinate + CO2 (RHEA:54264); L-asparaginyl-[ankyrin-repeat domain protein] + 2-oxoglutarate + O2 = (3S)-3-hydroxy-L-asparaginyl-[ankyrin-repeat domain protein] + succinate + CO2 (RHEA:54272); L-aspartyl-[ankyrin-repeat domain protein] + 2-oxoglutarate + O2 = (3S)-3-hydroxy-L-aspartyl-[ankyrin-repeat domain protein] + succinate + CO2 (RHEA:54280)
Cofactors recorded on its proteins: Fe(2+) (3)

Swiss-Prot proteins (3 in 3 organisms):
- Danio rerio (Zebrafish) (Brachydanio rerio): hif1an (P59723)
- Homo sapiens (Human): HIF1AN (Q9NWT6)
- Mus musculus (Mouse): Hif1an (Q8BLR9)

This is EC 1.14.11.n4, ankyrin-repeat-histidine dioxagenase.
Class: Oxidoreductases (EC 1.-.-.-) > Acting on paired donors, with incorporation or reduction of molecular oxygen. The oxygen incorporated need not be derived from O2 (EC 1.14.-.-) > With 2-oxoglutarate as one donor, and incorporation of one atom each of oxygen into both donors (EC 1.14.11.-)
